MNXR136106: Ceramide-2' synthase (26C)

Reaction: H(+) (MNXM1) + N-hexacosanoylsphinganine (MNXM63798) + O2 (MNXM735438) + NADPH (MNXM738702) = NADP(+) (MNXM5) + Cer(d18:0/h26:0) (MNXM93246) + H2O (WATER)
Mass and charge balanced.
Compounds:
- H(+) (MNXM1; mnx:PROTON), H, charge 1, SMILES [H+]
- N-hexacosanoylsphinganine (MNXM63798; chebi:52962), C44H89NO3, charge 0, SMILES CCCCCCCCCCCCCCCCCCCCCCCCCC(=O)N[C@@H](CO)[C@H](O)CCCCCCCCCCCCCCC
- O2 (MNXM735438; chebi:15379), O2, charge 0, SMILES O=O
- NADPH (MNXM738702; chebi:57783), C21H26N7O17P3, charge -4, SMILES NC(=O)C1=CN([C@@H]2O[C@H](COP(=O)([O-])OP(=O)([O-])OC[C@H]3O[C@@H](N4C=NC5=C4N=CN=C5N)[C@H](OP(=O)([O-])[O-])[C@@H]3O)[C@@H](O)[C@H]2O)C=CC1
- NADP(+) (MNXM5; chebi:58349), C21H25N7O17P3, charge -3, SMILES NC(=O)C1=CC=C[N+]([C@@H]2O[C@H](COP(=O)([O-])OP(=O)([O-])OC[C@H]3O[C@@H](N4C=NC5=C4N=CN=C5N)[C@H](OP(=O)([O-])[O-])[C@@H]3O)[C@@H](O)[C@H]2O)=C1
- Cer(d18:0/h26:0) (MNXM93246; lipidmapsM:LMSP02020018), C44H89NO4, charge 0, SMILES CCCCCCCCCCCCCCC[C@@H](O)[C@H](CO)NC(=O)CCCCCCCCCCCCCCCCCCCCCCCCCO
- H2O (WATER; mnx:WATER), H2O, charge 0, SMILES [H]O[H]

The same reaction in each source database:
- ModelSEED rxn09604 (Ceramide-2' synthase (26C); CERS2'26): NADPH + O2 + H+ + Ceramide-1 Sphinganine:n-C26:0) = H2O + NADP + Ceramide-2' Sphinganine:n-C26:0OH)
